# carotenoid isomerooxygenase
EC 1.13.11.65
Class: Oxidoreductases > Acting on single donors with incorporation of molecular oxygen (oxygenases) > With incorporation of two atoms of oxygen
Systematic name: zeaxanthin:oxygen 15,15'-oxidoreductase (bond-cleaving, cis-isomerizing)
Also called: ninaB (gene name)

[Reaction]
zeaxanthin + O2 = (3R)-11-cis-3-hydroxyretinal + (3R)-all-trans-3-hydroxyretinal

[Reactions in KEGG]
Zeaxanthin + Oxygen <=> (3R)-11-cis-3-Hydroxyretinal + (3R)-all-trans-3-Hydroxyretinal (R10192)

[Substrates]
zeaxanthin; O2

[Products]
(3R)-11-cis-3-hydroxyretinal; (3R)-all-trans-3-hydroxyretinal

[Comment]
The enzyme, characterized from the moth Galleria mellonella and the fruit fly Drosophila melanogaster, is involved in the synthesis of retinal from dietary caroteoids in insects. The enzyme accepts different all-trans carotenoids, including beta-carotene, alpha-carotene and lutein, and catalyses the symmetrical cleavage of the carotenoid and the simultaneous isomerization of only one of the products to a cis configuration. When the substrate is hydroxylated only in one side (as in cryptoxanthin), the enzyme preferentially isomerizes the hydroxylated part of the molecule.

[Orthologs]
carotenoid isomerooxygenase (ninaB, K18048)

[History]
EC 1.13.11.65 created 2012 as EC 1.14.13.164, transferred 2012 to EC 1.13.11.65

[References]
Oberhauser V et al. NinaB combines carotenoid oxygenase and retinoid isomerase activity in a single polypeptide. Proc Natl Acad Sci U S A 105:19000-5 (2008) PMID:19020100
